Pathway figure: Ergosterol biosynthetic pathway
Paper: Antifungal Agents: Mode of Action, Mechanisms of Resistance, and Correlation of These Mechanisms with Bacterial Resistance. Mahmoud A. Ghannoum, et al. Clin Microbiol Rev. 1999 Oct;12(4):501-517. PMC88922, F2

Caption: Ergosterol biosynthetic pathway. Steps at which various antifungal agents exert their inhibitory activities are shown. TERB, terbinafine; FLU, fluconazole; ITRA, itraconazole; VOR, voriconazole.
